Caption: Catalytic cycle of Prx2. The peroxidatic cysteine thiol (-SH) of active Prx2 can reduce H2O2 to form a sulfenic acid (-SOH). In turn, this adduct either can be reduced by another active Prx2 to form an intermolecular disulfide bond (S—S) or can be overoxidized to produce sulfinic acid (-SO2H). Both the disulfide bond and overoxidized form can be regenerated to their active states by coordinated action of the thioredoxin (Trx) pathway [NADPH, thioredoxin, and thioredoxin reductase (TrxR)] or by the reductase Srxn1.
Paper: Role of sulfiredoxin as a peroxiredoxin-2 denitrosylase in human iPSC-derived dopaminergic neurons. Carmen R. Sunico, et al. Proc Natl Acad Sci U S A. 2016 Nov 22;113(47):E7564-E7571. PMC5127299, Fig. S1
Pathway figure: Catalytic cycle of Prx2
